A KEGG ortholog group

[Reactions catalysed]
Quinone + Succinate <=> Hydroquinone + Fumarate (R02164)
Ubiquinone + Succinate <=> Ubiquinol + Fumarate (R13223)

[Pathways]
Citrate cycle (TCA cycle) (map00020)
Oxidative phosphorylation (map00190)
Metabolic pathways (map01100)
Biosynthesis of secondary metabolites (map01110)
Microbial metabolism in diverse environments (map01120)
Carbon metabolism (map01200)
Thermogenesis (map04714)
Non-alcoholic fatty liver disease (map04932)
Alzheimer disease (map05010)
Parkinson disease (map05012)
Amyotrophic lateral sclerosis (map05014)
Huntington disease (map05016)
Prion disease (map05020)
Pathways of neurodegeneration - multiple diseases (map05022)
Chemical carcinogenesis - reactive oxygen species (map05208)
Diabetic cardiomyopathy (map05415)

[Modules]
Citrate cycle (TCA cycle, Krebs cycle) (M00009)
Citrate cycle, second carbon oxidation, 2-oxoglutarate => oxaloacetate (M00011)
Succinate dehydrogenase (ubiquinone) (M00148)

[Diseases]
Cowden syndrome (H01222)
Malignant paraganglioma (H01510)
Gastrotintestinal stromal tumor (H01591)
Mitochondrial complex II deficiency (H02005)
Paraganglioma (H02538)

[Functional classification]
Enzymes > 1. Oxidoreductases > 1.3  Acting on the CH-CH group of donors > 1.3.5  With a quinone or related compound as acceptor > 1.3.5.1  succinate dehydrogenase

Name of this ortholog: succinate dehydrogenase (ubiquinone) iron-sulfur subunit
KEGG ortholog K00235
Symbol: SDHB, SDH2
EC: 1.3.5.1

[Genes in model organisms]
Homo sapiens (human): SDHB
Mus musculus (house mouse): Sdhb
Drosophila melanogaster (fruit fly): SdhB, SdhBL
Caenorhabditis elegans (nematode): sdhb-1
Saccharomyces cerevisiae (budding yeast): SDH2
Arabidopsis thaliana (thale cress): SDH2-1, SDH2-2, SDH2-3
Rattus norvegicus (rat): Sdhb
Danio rerio (zebrafish): sdhb
Schizosaccharomyces pombe (fission yeast): sdh2
Oryza sativa japonica (Japanese rice): Ip, 4346890

[Cross-references]
COG: COG0479
GO: 0008177

[References]
Kita K et al. Human complex II (succinate-ubiquinone oxidoreductase): cDNA cloning of iron sulfur (Ip) subunit of liver mitochondria. Biochem Biophys Res Commun 166:101-8 (1990) PMID:2302193
